3-(3-tert-butylsulfanyl-1-(4-(6-ethoxypyridin-3-yl)benzyl)-5-(5-methylpyridin-2-ylmethoxy)-1H-indol-2-yl)-2,2-dimethylpropionic acid
Homo sapiens, Comparative Toxicogenomics Database, MeSH C552410

Effects on cell and tissue processes:
- 3-(3-tert-butylsulfanyl-1-(4-(6-ethoxypyridin-3-yl)benzyl)-5-(5-methylpyridin-2-ylmethoxy)-1H-indol-2-yl)-2,2-dimethylpropionic acid inhibits the reaction [Calcimycin results in increased leukotriene B4 biosynthetic process], in Blood (PMID 22059882)
